MRNA capping in Wound tumor virus (WTV)

Class: mRNA processing

Member: Putative mRNA-capping enzyme P5, UniProt P12366, EC 2.7.7.50
  a 5'-end diphospho-ribonucleoside in mRNA + GTP + H(+) = a 5'-end (5'-triphosphoguanosine)-ribonucleoside in mRNA + diphosphate [RHEA:67012]
  Location: Virion. Host cytoplasm
  Function: Enzyme involved in mRNA capping (Potential). Binds to GTP and might have guanylyltransferase activity. Together with the RNA-directed RNA polymerase P1 and protein P7, forms an transcriptional complex positioned near the channels situated at each of the five-fold vertices of the core (By similarity).
